Kinase: Cdk5 (cyclin-dependent kinase 5)
Species: Rattus norvegicus
Database: PhosphoSitePlus kinase-substrate dataset
Notation: residue and position, then seven residues on each side, with modifiable residues in lower case

Substrates (51):
- Dpysl2 (dihydropyrimidinase-like 2): S522 PASsAKTsPAKQQAP (in vivo and in vitro, human kinase)
- Crmp1 (collapsin response mediator protein 1): T509 PVyEVPAtPkHAaPA (in vivo, human kinase)
- Trpv1 (transient receptor potential cation channel, subfamily V, member 1): T406 IAYSSSEtPNRHDML (in vivo and in vitro)
- Prkar2b (protein kinase cAMP-dependent type II regulatory subunit beta): T69 GAAAGGGtPsKGVNF (in vivo, human kinase); T69 GAAAGGGtPsKGVNF (in vitro)
- Wasf2 (WASP family member 2): S137 PPPLNNLsPYRDDGK (in vitro, human kinase); S137 PPPLNNLsPYRDDGK (in vivo)
- Kif13b (kinesin family member 13B): T506 PEGQVMLtPQKNTRT in FHA (in vivo, human kinase); T506 PEGQVMLtPQKNTRT in FHA (in vitro)
- Ppp1r1a (protein phosphatase 1, regulatory (inhibitor) subunit 1A): S67 LKSTLsMsPRQRKKM in DARPP-32 (in vitro, human kinase); S6 __MEPDNsPRKIQFT in DARPP-32 (in vitro, human kinase); S6 __MEPDNsPRKIQFT in DARPP-32 (in vivo, mouse kinase)
- Dnm1l (dynamin 1-like): S585 RETKNVAsAGGGIGD (in vitro, human kinase); S635 PIPIMPAsPQKGHAV (in vivo, human kinase)
- Rasgrf1 (RAS protein-specific guanine nucleotide-releasing factor 1): S731 PLAIGtssPVRRRKL in RasGEF_N (in vitro, human kinase)
- Ntrk2 (neurotrophic receptor tyrosine kinase 2): S478 SNDDDSAsPLHHISN (in vivo, mouse kinase)
- Odf1 (outer dense fiber of sperm tails 1): S193 SPCYPCTsPCNPCNP (in vitro, human kinase)
- Synj1 (synaptojanin 1): S1144 KEFGAPKsPGTARKD (in vitro); S1160 REMEAPKsPGTARKD (in vitro)
- Stmn1 (stathmin 1): S38 SVPEFPLsPPKKkDL in Stathmin (in vitro, human kinase); S25 QAFELILsPRSKESV in Stathmin (in vitro, human kinase)
- Erbb2 (erb-b2 receptor tyrosine kinase 2): S1176 LERPKTLsPGKNGVV (in vivo and in vitro)
- Cacna1g (calcium voltage-gated channel subunit alpha1 G): S2234 DSTAASPsPKKDTLS (in vitro, human kinase)
- Kif11 (kinesin family member 11): T926 LDIPTGMtPERKNYL in Microtub_bind (in vivo)
- Mapk10 (mitogen activated protein kinase 10): T131 ISLLNVFtPQKTLEE in Pkinase (in vivo and in vitro)
- Erbb3 (erb-b2 receptor tyrosine kinase 3): T871 LLHSEAKtPIKWMAL in PK_Tyr_Ser-Thr (in vivo and in vitro); S1120 RSRSRSRsPRPRGDS (in vivo and in vitro)
- Kcnb1 (potassium voltage-gated channel subfamily B member 1): S655 RsGFFVEsPRSSMKT in Kv2channel (in vitro, human kinase); S607 EATRFSHsPLASLsS in Kv2channel (in vivo and in vitro, human kinase); S804 ESsPLPTsPKFLRPN (in vitro, human kinase); S520 EKARSSssPQHLNVQ in Kv2channel (in vitro, human kinase)
- Kcnab2 (potassium voltage-gated channel subfamily A regulatory beta subunit 2): S31 IyStRYGsPKRQLQF (in vivo and in vitro, human kinase); S9 YPESTTGsPARLSLR (in vivo and in vitro, human kinase)
- Sipa1l1 (signal-induced proliferation-associated 1 like 1): S1367 SLGASTSsPRSGPGK (in vivo, human kinase)
- Hmgb1 (high mobility group box 1): S181 GVVkAEKsKKKKEEE (in vitro, no information kinase); K3 _____MGkGDPKKPR (in vitro, no information kinase)
- Cacna1d (calcium voltage-gated channel subunit alpha1 D): S1947 IGYDsRRsPRRRLLP in CAC1F_C (in vivo and in vitro)
- Mef2d (myocyte enhancer factor 2D): S430 SIKSEPVsPSRERSP (in vitro, human kinase); S430 SIKSEPVsPSRERSP (in vivo and in vitro)
- Grin2a (glutamate ionotropic receptor NMDA type subunit 2A): S1232 sGHFtMRsPFkCDAC in NMDAR2_C (in vivo and in vitro)
- Pak1 (p21 (RAC1) activated kinase 1): T211 VIEPLPVtPTRDVAT (in vivo, mouse kinase)
- Rps6kb1 (ribosomal protein S6 kinase B1): S447 GsPRtPVsPVKFsPG (in vitro, human kinase); S434 SFEPKIRsPRRFIGs (in vivo and in vitro, human kinase)
- Ppp1ca (protein phosphatase 1 catalytic subunit alpha): T320 NPGGRPItPPRNSAK (in vivo)
- C9orf72 (C9orf72, member of C9orf72-SMCR8 complex): S9 STICPPPsPAVAKTE (in vivo and in vitro, human kinase)
- Cttn (cortactin): T219 GFEYQGKtEKHESQk in HS1_rep (in vitro); T145 GFEYQGktEKHASQK in HS1_rep (in vitro)
- Ap2m1 (adaptor related protein complex 2 subunit mu 1): S45 HARQQVRsPVTNIAR in Clat_adaptor_s (in vivo and in vitro)
- Pklr (pyruvate kinase L/R): S113 ATESFATsPLSYRPV in PK (in vitro)
- App (amyloid beta precursor protein): T668 VEVDAAVtPEERHLS in APP_amyloid (in vivo and in vitro)
- Gphn (gephyrin): S283 LSttPsEsPRAQAts (in vivo and in vitro, human kinase); S283 LSttPsEsPRAQAts (in vivo and in vitro)
- Rab3il1 (RAB3A interacting protein-like 1): S169 VITSTPAsPNRELHP in Sec2p (in vivo, mouse kinase); S180 ELHPQLLsPTKAGPR (in vivo, mouse kinase)
- Dbn1 (drebrin 1): S142 NGLARLSsPVLHRLR (in vivo)
- Oprd1 (opioid receptor, delta 1): T161 VKALDFRtPAKAKLI in 7tm_1 (in vivo and in vitro, human kinase)
- Htt (huntingtin): S1150 LTNPPSLsPIRRKGK (in vitro, human kinase); S1170 EQTSTPMsPKKGGEA (in vitro, human kinase); S1150 LTNPPSLsPIRRKGK (in vivo); S1170 EQTSTPMsPKKGGEA (in vivo)
- Wasf1 (WASP family member 1): S397 APPLVQPsPPVARAA (in vivo, human kinase); S441 PPGIRPSsPVTVAAL (in vivo, human kinase); S310 LIENRPQsPAAGRTP (in vivo, human kinase)
- Nes (nestin): T1495 GETLPDStPLGLYLR (in vitro); T316 AENSRLQtPGRGSQA (in vivo and in vitro)
- Septin5 (septin 5): S327 tQDSRMEsPIPILPL (in vitro, human kinase); S161 HCCLYFIsPFGHGLR in Septin (in vitro, human kinase); S327 tQDSRMEsPIPILPL (in vivo); S161 HCCLYFIsPFGHGLR in Septin (in vivo)
- Th (tyrosine hydroxylase): S31 KQAEAVtsPRFIGRR in TOH_N (in vivo)
- Dab1 (DAB adaptor protein 1): S491 TPAPRQSsPSKSSAS (in vivo, human kinase); S400 TNDSARSsPQSDKPR (in vivo, human kinase)
- P2rx2 (purinergic receptor P2X 2): T372 KKFDKVRtPKHPSSR (in vivo and in vitro, mouse kinase)
- Syn1 (synapsin I): S551 ARPPAsPsPQRQAGP (in vivo)
- Cdk5r1 (cyclin-dependent kinase 5 regulatory subunit 1): T138 PAITSAGtPKRVIVQ in CDK5_activator (in vivo, human kinase); S8 MGTVLSLsPSYRKAT (in vivo, human kinase)
- Map2 (microtubule-associated protein 2): S136 ETVNLPPsPPPSPAS (in vitro); S136 ETVNLPPsPPPsPAS (in vitro)
- Cacna1b (calcium voltage-gated channel subunit alpha1 B): S2016 TQPAPNAsPMKRSIS (in vitro, human kinase); S2016 TQPAPNAsPMKRSIS (in vivo, mouse kinase)
- Dlgap1 (DLG associated protein 1): S77 FPRRHyTsQQELKDE (in vivo, human kinase)
- Dnm1 (dynamin 1): S778 GRRsPTSsPTPQRRA (in vivo and in vitro, human kinase); S774 SVPAGRRsPTSsPTP (in vivo and in vitro); S778 GRRsPTSsPTPQRRA (in vivo and in vitro)
- Nos1 (nitric oxide synthase 1): S293 QSPTKNGsPSRCPRF (in vitro, human kinase); S293 QSPTKNGsPSRCPRF (in vivo)
